Regulon: PrpR regulon
Organism: Vibrio parahaemolyticus RIMD 2210633
Source: RegPrecise 3
Regulator type: Transcription factor
Regulation mode: repressor
Size: 6 genes in 1 operons
Method: comparative genomics reconstruction; positions are relative to the first gene's start codon
Biological process: Methylcitrate utilization
Effector: 2-methylcitrate
Regulator family: GntR/Others
Regulator locus tag: VP1649
Regulog: PrpR - Vibrionales

Regulated operons:
Operon prpR-prpB-prpC-acnD-prpF-prpE
  Sites: GTTGTCGACAAT at -196 (score 5.4); ATTGTCGACAAT at -102 (score 5.8); ATTGTCGACACT at -83 (score 5.4); ATTGTAGACACT at -40 (score 4.7)
  prpR (VP1649): Propionate catabolism operon transcriptional regulator of GntR family
  prpB (VP1648): Methylisocitrate lyase (EC 4.1.3.30)
  prpC (VP1647): 2-methylcitrate synthase (EC 2.3.3.5)
  acnD (VP1646): Aconitate hydratase, predicted 2-methylcitrate dehydratase FeS dependent (EC 4.2.1.79)
  prpF (VP1645): Aconitase accessory protein PrpF
  prpE (VP1644): Propionyl-CoA synthetase (EC 6.2.1.17)
